a peptidoglycan dimer (tetrapeptide) (cpd23343) in ModelSEED biochemistry

formula C135H222N20O45P2, charge -2, mass 2906.0; SMILES CC(=O)N[C@H]1[C@H](O[C@H]2[C@H](O[C@H](C)C(=O)N[C@@H](C)C(=O)N[C@H](CCC(=O)N[C@@H](CCCCNC(=O)C[C@@H]([NH3+])C(N)=O)C(=O)N[C@H](C)C(=O)[O-])C(N)=O)[C@@H](NC(C)=O)[C@@H](OP(=O)([O-])OP(=O)([O-])OC/C=C(/C)CC/C=C(/C)CC/C=C(/C)CC/C=C(/C)CC/C=C(/C)CC/C=C(/C)CC/C=C(/C)CC/C=C(/C)CC/C=C(\C)CC/C=C(\C)CCC=C(C)C)O[C@@H]2CO)O[C@H](CO)[C@@H](O[C@@H]2O[C@H](CO)[C@@H](O[C@@H]3O[C@H](CO)[C@@H](O)[C@H](O)[C@H]3NC(C)=O)[C@H](O[C@H](C)C(=O)N[C@@H](C)C(=O)N[C@H](CCC(=O)N[C@@H](CCCCNC(=O)C[C@@H]([NH3+])C(N)=O)C(=O)N[C@H](C)C(=O)[O-])C(N)=O)[C@H]2NC(C)=O)[C@@H]1O; InChIKey KTCCOELKQOPTAU-WXXHVMHOSA-L

Synonyms: a nascent peptidoglycan dimer (E. faecium, tetrapeptide); a peptidoglycan dimer (E. faecium, tetrapeptide)

MetaCyc CPD-12308

Formed in:
- 2 N-acetylmuramoyl-L-alanyl-D-isoglutaminyl-N-(beta-D-asparaginyl)-L-lysyl-D-alanine-diphosphoundecaprenyl-N-acetylglucosamine <=> H+ + Bactoprenyl diphosphate + a peptidoglycan dimer (tetrapeptide) (rxn21659, EC 2.4.1.129)
Consumed in:
- 3 H2O + 2 a peptidoglycan dimer (tetrapeptide) <=> 4 D-Alanine + Bactoprenyl diphosphate + a peptidoglycan tetramer with L,D cross-links (L-lys-D-Asn-L-Lys) (rxn21660, EC 3.4.16.-)
- 2 a peptidoglycan dimer (tetrapeptide) <=> D-Alanine + a peptidoglycan tetramer with L,D cross-links (L-lys-D-Asn-L-Lys) (rxn47036)